# ATP7B
Type: protein
Organism: Homo sapiens
Identifier: P35670
Protein name: Copper-transporting ATPase 2

Curated causal relations that act on it:
1. PRKD1 (Serine/threonine-protein kinase D1) up-regulates the activity of ATP7B by phosphorylation at Ser1121 (AHSERPLsAPASHLN), Ser481 (ILAKSPQsTRAVAPQ), Ser478 (APDILAKsPQSTRAV), Ser1453 (DDDGDKWsLLLNGRD).
  Evidence (PMID 21189263; Homo sapiens, Hep-G2 cell): ATP7B trafficking was markedly reduced by the Ser-478/481/1121/1453 to Ala mutation. We conclude that PKD plays a key role in copper-dependent serine phosphorylation, permitting high levels of ATP7B protein expression and trafficking.